HOXD10: innate immunity interactions
Curated in InnateDB. Organism: Homo sapiens.

- HOXD10 physically interacts with Crebbp (physical interaction). pull down, PMID 11585930